Eftimie2017/2 - interaction of Th and macrophage in melanoma (BioModels BIOMD0000000769)

Organism: Homo sapiens
Publication: PMID 28219660
Annotated as: EFO:0000756, GO:0002418

The paper describes a model of interaction of Th cells and macrophage in melanoma. Created by COPASI 4.25 (Build 207)
This model is described in the article: Modelling and investigation of the CD4 T cells – Macrophages paradox in melanoma immunotherapies Raluca Eftimie, Haneen Hamam Journal of Theoretical Biology 420 (2017) 82–104
Abstract: It is generally accepted that tumour cells can be eliminated by M1 anti-tumour macrophages and CD8+ T cells. However, experimental results over the past 10–15 years have shown that B16 mouse melanoma cells can be eliminated by the CD4+ T cells alone (either Th1 or Th2 sub-types), in the absence of CD8+ T cells. In some studies, elimination of B16 melanoma was associated with a Th1 immune response (i.e., elimination occurred in the presence of cytokines produced by Th1 cells), while in other studies melanoma elimination was associated with a Th2 immune response (i.e., elimination occurred in the presence of cytokines produced by Th2 cells). Moreover, macrophages have been shown to be present inside the tumours, during both Th1 and Th2 immune responses. To investigate the possible biological mechanisms behind these apparently contradictory results, we develop a class of mathematical models for the dynamics of Th1 and Th2 cells, and M1 and M2 macrophages in the presence/absence of tumour cells. Using this mathematical model, we show that depending on the re- polarisation rates between M1 and M2 macrophages, we obtain tumour elimination in the presence of a type-I immune response (i.e., more Th1 and M1 cells, compared to the Th2 and M2 cells), or in the presence of a type- II immune response (i.e., more Th2 and M2 cells). Moreover, tumour elimination is also possible in the presence of a mixed type-I/type-II immune response. Tumour growth always occurs in the presence of a type-II immune response, as observed experimentally. Finally, tumour dormancy is the result of a delicate balance between the pro-tumour effects of M2 cells and the anti-tumour effects of M1 and Th1 cells.

Compartments: tme (size 1) NCIT:C94498

Species
- T: initial 100000; CL:0001064. tumor
- H1: initial 0; CL:0000545. Th1
- H2: initial 0; CL:0000546. Th2
- M1: initial 100; NCIT:C156004. M1 macrophage
- M2: initial 0; NCIT:C123783. M2 macrophage

Reactions
1. tumor growth: (nothing) => T
   rate = tme * tg(a, T, b)
   GO:0008283
2. tumor death: T => (nothing)
   rate = tme * f * T
   GO:0008219
3. tumor-H1: T => (nothing)
   modifier: H1 (raises the rate)
   rate = tme * _1_factor(gh1, T, H1)
   GO:0002419
4. tumor-H2: T => (nothing)
   modifier: H2 (raises the rate)
   rate = tme * _1_factor(gh2, T, H2)
   GO:0002419
5. tumor-M1: T => (nothing)
   modifier: M1 (raises the rate)
   rate = tme * _1_factor(gm1, T, M1)
   GO:0008219
6. tumor+M2: (nothing) => T
   modifier: M2 (raises the rate)
   rate = tme * _1_factor_(gm2, T, M2)
   GO:0008283
7. H1+M1: (nothing) => H1
   modifier: M1 (raises the rate)
   rate = tme * mod(ah1, M1)
   GO:0042098
8. H1 growth: (nothing) => H1
   modifiers: M1 (raises the rate), H2 (lowers the rate)
   rate = tme * growth(ph1, H1, M1, H2, m1)
   GO:0042098
9. H1 exhaustion: H1 => (nothing)
   modifier: T (raises the rate)
   rate = tme * _1_factor(nh1, H1, T)
   GO:0008219
10. H1 death: H1 => (nothing)
   rate = tme * eh1 * H1
   GO:0008219
11. H2+M2: (nothing) => H2
   modifier: M2 (raises the rate)
   rate = tme * mod(ah2, M2)
   GO:0042098
12. H2 growth: (nothing) => H2
   modifiers: M2 (raises the rate), H1 (lowers the rate)
   rate = tme * growth(ph2, H2, M2, H1, m1)
   GO:0042098
13. H2 exhaustion: H2 => (nothing)
   modifier: T (raises the rate)
   rate = tme * _1_factor(nh2, H2, T)
   GO:0008219
14. H2 death: H2 => (nothing)
   rate = tme * eh2 * H2
   GO:0008219
15. M1+H1: (nothing) => M1
   modifier: H1 (raises the rate)
   rate = tme * mod(am1, H1)
   GO:0061517
16. M1 growth: (nothing) => M1
   modifier: M2 (lowers the rate)
   rate = tme * m1g(pm1, M1, M2, m2)
   GO:0061517
17. M1 exhaustion: M1 => (nothing)
   modifier: T (raises the rate)
   rate = tme * _1_factor(nm1, M1, T)
   GO:0008219
18. M1 death: M1 => (nothing)
   rate = tme * em1 * M1
   GO:0008219
19. M1-M2 transition: M1 => M2
   rate = tme * rm2 * M1
20. M2-M1 transition: M2 => M1
   rate = tme * rm1 * M2
21. M2+H2: (nothing) => M2
   modifier: H2 (raises the rate)
   rate = tme * mod(am2, H2)
   GO:0061517
22. M2 growth: (nothing) => M2
   modifiers: H2 (raises the rate), M1 (lowers the rate)
   rate = tme * growth(pm2, M2, H2, M1, m2)
   GO:0061517
23. M2 stimulation: (nothing) => M2
   modifier: T (raises the rate)
   rate = tme * _1_factor_(nm2, M2, T)
   GO:0061517
24. M2 death: M2 => (nothing)
   rate = tme * em2 * M2
   GO:0008219

Functions
- _1_factor_(k, pro, mod) = k * pro * mod
- _1_factor(k, sub, mod) = k * sub * mod
- mod(k, mod) = k * mod
- tg(a, T, b) = a * T * (1 - T / b)
- growth(p, product, mod, other, m) = p * product * mod * (1 - (product + other) / m)
- m1g(pm1, M1, M2, m2) = pm1 * M1 * (1 - (M1 + M2) / m2)

Parameters
a = 0.69 1/d; b = 1e+09 1; f = 1e-08 1/d; gh1 = 4.8e-09 1/d; gh2 = 1e-09 1/d; gm1 = 6e-09 1/d; gm2 = 2.3e-10 1/d; nh1 = 1e-07 1/d; nh2 = 1e-07 1/d; nm1 = 1e-07 1/d; nm2 = 1e-07 1/d; ah1 = 0.008 1/d
ah2 = 0.001 1/d; am1 = 0.001 1/d; am2 = 0.001 1/d; m1 = 1e+08 1; m2 = 1e+09 1; ph1 = 0.09 1/d; ph2 = 0.09 1/d; pm1 = 0.02 1/d; pm2 = 0.02 1/d; rm1 = 0.09 1/d; rm2 = 0.05 1/d; eh1 = 0.03 1/d
eh2 = 0.03 1/d; em1 = 0.02 1/d; em2 = 0.02 1/d